CA3-AS1 (Homo sapiens): relations recorded in Comparative Toxicogenomics Database

CA3-AS1 is affected by Lactic Acid [PMID 30851411].